Automatic matches of the figure's words to Homo sapiens gene names (unchecked): FBP1, PGK1, PGM1, PCK2, MDH2, IAH1, ACO2

Caption: Central carbon metabolism pathways in daf-2 and eat-2 mutants. (a) Data from the gene expression profile (rectangles) and metabolite profile (circles) were color-coded and integrated in three major pathways of central carbon metabolism, including glycolysis/gluconeogenesis, the pentose phosphate pathway and TCA cycle. The majority of genes involved in glycolysis/gluconeogenesis remained unaltered in both long-lived mutants.Glycolysis/gluconeogenesis intermediates remained low in both long-lived mutants, except the final product of this pathway, i.e. pyruvate, which accumulated in daf-2 mutants. Genes coding for PPP enzymes were mostly unchanged and PPP intermediates were lowered in both long-lived mutants. Alcohol fermenting genes also showed increased expression in both long-lived mutants. The majority of genes involved in the TCA cycle were unchanged and TCA intermediates were significantly lowered in daf-2 mutants. TCA intermediates were unchanged in eat-2 mutants except for elevated cis‑aconitate and succinate levels. White circles are metabolites that were not measured. (b) Gene expression profiles of genes that are involved in fermentative metabolism. Each column represents one biological replicate (four biological replicates for each worm strain), and the fold-change is represented as log2-transformed.
Paper: Identification of key pathways and metabolic fingerprints of longevity in C. elegans. Arwen W. Gao, et al. Exp Gerontol. 2018 Nov;113:128-140. PMC6224709, F4
Pathway figure: Central carbon metabolism pathways in daf-2 and eat-2 mutants
